An enzyme

This enzyme is Transferred to 2.5.1.57.
EC 4.1.3.20
Class: Lyases > Carbon-carbon lyases > Oxo-acid-lyases

[Comment]
Transferred entry: N-acylneuraminate-9-phosphate synthase. Now EC 2.5.1.57, N-acylneuraminate-9-phosphate synthase

[History]
EC 4.1.3.20 created 1972, deleted 2002
